MNXR172479: mycothione reductase

Reaction: Desmyoinositol mycothione + thio-NADH = 2 Desmyoinositol mycothiol + thio-NAD
Not balanced or not checked.
Compounds:
- Desmyoinositol mycothione (MNXM1099937; sabiorkM:30502)
- thio-NADH (MNXM162778; sabiorkM:22887)
- Desmyoinositol mycothiol (MNXM1099938; sabiorkM:30503)
- thio-NAD (MNXM1102098; metacycM:CPD-19562), C21H26N7O13P2S, charge -1, SMILES NC(=S)C1=CC=C[N+]([C@@H]2O[C@H](COP(=O)([O-])OP(=O)([O-])OC[C@H]3O[C@@H](N4C=NC5=C4N=CN=C5N)[C@H](O)[C@@H]3O)[C@@H](O)[C@H]2O)=C1
EC numbers: 1.8.1.15 (mycothione reductase)

The same reaction in each source database:
- SABIO-RK 14643: H+ + thio-NADH + Desmyoinositol mycothione = thio-NAD+ + 2 Desmyoinositol mycothiol
